A biochemical reaction

Equation:
[Ribosomal protein S12]-3-thioaspartate + S-Adenosyl-L-methionine <=> [Ribosomal protein S12]-3-methylthioaspartate + S-Adenosyl-L-homocysteine

This reaction is S-adenosyl-L-methionine:[ribosomal protein S12]-3-thioaspartate S-methyltransferase.
KEGG reaction R10654

Enzymes:
* [ribosomal protein uS12] (aspartate89-C3)-methylthiotransferase (EC 2.8.4.4)
